MNXR113579: hydroxymethylfurfural reductase (NADH) activity

Reaction: 5-hydroxymethylfurfural + NADH + H(+) = NAD(+) + 2,5-furandimethanol
Mass and charge balanced.
EC numbers: 1.1.1; 1.1.1.-

The same reaction in each source database:
- KEGG R10218: 5-Hydroxymethyl-2-furaldehyde + NADH + H+ <=> 5-Hydroxymethylfurfuryl alcohol + NAD+
- MetaCyc RXN-10738: 2,5-bis-hydroxymethylfuran + NAD+ <= 5-hydroxymethylfurfural + NADH + H+
- ModelSEED rxn21092 (hydroxymethylfurfural reductase (NADH) activity; RXN-10738.c): NADH + H+ + HMF = NAD + 2,5-Di(hydroxymethyl)furan
